Ortholog: succinate dehydrogenase iron-sulfur subunit
KEGG ortholog K00240
Symbol: sdhB, frdB
EC: 1.3.5.1

## Reactions catalysed
- Quinone + Succinate <=> Hydroquinone + Fumarate (R02164)

## Pathways
- Citrate cycle (TCA cycle) (map00020)
- Oxidative phosphorylation (map00190)
- Butanoate metabolism (map00650)
- Carbon fixation pathways in prokaryotes (map00720)
- Metabolic pathways (map01100)
- Biosynthesis of secondary metabolites (map01110)
- Microbial metabolism in diverse environments (map01120)
- Carbon metabolism (map01200)

## Modules
- Citrate cycle (TCA cycle, Krebs cycle) (M00009)
- Citrate cycle, second carbon oxidation, 2-oxoglutarate => oxaloacetate (M00011)
- Succinate dehydrogenase, prokaryotes (M00149)
- Reductive citrate cycle (Arnon-Buchanan cycle) (M00173)
- Dicarboxylate-hydroxybutyrate cycle (M00374)
- 3-Hydroxypropionate bi-cycle (M00376)
- Methylcitrate cycle (M00982)

## Functional classification
- Enzymes > 1. Oxidoreductases > 1.3  Acting on the CH-CH group of donors > 1.3.5  With a quinone or related compound as acceptor > 1.3.5.1  succinate dehydrogenase

## Genes in model organisms
- Escherichia coli K-12 MG1655: sdhB
- Bacillus subtilis subsp. subtilis 168: sdhB
- Mycobacterium tuberculosis H37Rv: Rv0247c, sdhB
- Pseudomonas aeruginosa PAO1: sdhB
- Synechocystis sp. PCC 6803: sdhB

## Cross-references
- COG: COG0479
- GO: 0008177

## References
- Heinzen RA et al. Characterization of the succinate dehydrogenase-encoding gene cluster (sdh) from the rickettsia Coxiella burnetii. Gene 155:27-34 (1995) PMID:7698664
- Cooley JW et al. Succinate:quinol oxidoreductases in the cyanobacterium synechocystis sp. strain PCC 6803: presence and function in metabolism and electron transport. J Bacteriol 182:714-22 (2000) PMID:10633105 [Synechocystis]
